# succinyl-CoA:acetyl-CoA C-acyltransferase
KEGG reaction R00829
Also called: beta-ketoadipyl-CoA thiolase

Equation
Succinyl-CoA + Acetyl-CoA <=> CoA + 3-Oxoadipyl-CoA

Compounds
* CoA (C00010, C21H36N7O16P3S)
* Acetyl-CoA (C00024, C23H38N7O17P3S)
* Succinyl-CoA (C00091, C25H40N7O19P3S)
* 3-Oxoadipyl-CoA (C02232, C27H42N7O20P3S)

Substrate-product pairs
* CoA / Succinyl-CoA (RC00004)
* Acetyl-CoA / 3-Oxoadipyl-CoA (RC00326)

Pathways
* Phenylalanine metabolism (map00360)
* Benzoate degradation (map00362)
* Metabolic pathways (map01100)
* Microbial metabolism in diverse environments (map01120)

Modules
* Phenylacetate degradation, phenylaxetate => acetyl-CoA/succinyl-CoA (M00878)

Enzymes
* acetyl-CoA C-acyltransferase (EC 2.3.1.16)
* 3-oxoadipyl-CoA thiolase (EC 2.3.1.174)

Orthologs
* acetyl-CoA acyltransferase (fadA, fadI, K00632): E. coli fadI, fadA
* 3-oxo-5,6-didehydrosuberyl-CoA/3-oxoadipyl-CoA thiolase (paaJ, K02615): E. coli paaJ
* 3-oxoadipyl-CoA thiolase (pcaF, K07823)

Cross-references
* RHEA: 19484
